Organism: Shewanella pealeana (strain ATCC 700345 / ANG-SQ1)

Member: Glycerol-3-phosphate dehydrogenase [NAD(P)+], gene gpsA (Spea_4214), UniProt A8HAD7, EC 1.1.1.94
  dihydroxyacetone phosphate + NADH + H(+) => sn-glycerol 3-phosphate + NAD(+) [RHEA:11092]
  dihydroxyacetone phosphate + NADPH + H(+) => sn-glycerol 3-phosphate + NADP(+) [RHEA:11096]
  Location: Cytoplasm
  Function: Catalyzes the reduction of the glycolytic intermediate dihydroxyacetone phosphate (DHAP) to sn-glycerol 3-phosphate (G3P), the key precursor for phospholipid synthesis.
  Evidence for the pathway: by sequence model

Pathway: glycerophospholipid metabolism (membrane lipid metabolism) in Shewanella pealeana (strain ATCC 700345 / ANG-SQ1).
